MRGPRX1 (MAS-related GPR, member X1)
Signalling relations curated in SPIKE. Organism: Homo sapiens.

Member of: Rhodopsin-delta (family)